Ligand: H2-Q8
Organism: Mus musculus
Protein name: H-2 class I histocompatibility antigen, Q8 alpha chain

Receptors in cell-cell communication lists:
- Cd8a (T-cell surface glycoprotein CD8 alpha chain): listed by CellChatDB v2; MHC-I signalling; cell-cell contact; KEGG: mmu04514
- Cd8b1: listed by CellChatDB v2; MHC-I signalling; cell-cell contact; KEGG: mmu04514